Pathway figure: Intracellular signaling pathways associated with IR-induced cell death modalities
Paper: Modulating Both Tumor Cell Death and Innate Immunity Is Essential for Improving Radiation Therapy Effectiveness. Qiuji Wu, et al. Front Immunol. 2017;8:613. PMC5445662, F1
Possible Homo sapiens genes, matched automatically to the figure's text: RIPK3, FAS, ATM, PTEN, ULK2, TSC2, BAX, MTOR, CASP3, CASP9

Caption: The intracellular signaling pathways associated with IR-induced cell death modalities. IR induces cellular apoptosis by activating both the intrinsic apoptotic pathway (through proapoptotic proteins-mitochondrial outer membrane permeabilization (MOMP)-Cytochrome c/SMAC/DIABLO release-caspase activation) and the extrinsic apoptotic pathway (through the upregulation of death receptors and the activation of downstream caspases). p53 also induces the expression of p53-inducible death domain (PIDD) protein in response to ionizing radiation, which acts as an effector of p53-dependent apoptosis. In addition, activated ATM following IR may activate the NF-κB pathway that in turn induces apoptosis. IR also leads to persistent DNA damages, which induce to p53 activation and p21 upregulation. p21 mediates cell cycle arrest and cellular senescence. Following IR, both activated ATM and p53 may trigger autophagic cell death to cells. ATM can activate AMPK and PTEN that suppress mTOR complex and induce autophagy. In addition, p53 upregulates the expression of autophagy-initiating kinase ULK1 and ULK2 and the damage-regulated autophagy modulator (DRAM) that subsequently induce autophagy. Note that it is still not certain whether this IR-induced autophagy would systematically lead to autophagic cell death. How IR induces necroptosis is still not fully understood. Some studies suggest that, in absence of caspase 8 activation, activated ATM following DNA damages (such as those induced by alkylating agent treatment) might mediate necroptosis by activating RIPK1 and RIPK3. See the main text for details. Abbreviations: AMPK, adenosine 5′-monophosphate (AMP)-activated protein kinase; ATM, ataxia-telangiectasia mutated; BAK, BCL-2 homologous antagonist/killer; BAX, BCL-2-associated X protein; IR, ionizing radiation; mTOR, mammalian target of rapamycin; NEMO, NF-kappa-B essential modulator; NF-κB, nuclear factor kappa B; PTEN, phosphatase and tensin homolog; PUMA, p53 upregulated modulator of apoptosis; RIPK, receptor-interacting protein kinase; TRAIL, TNF-related apoptosis-inducing ligand; TSC, tuberous sclerosis complex; ULK, UNC-51-like kinase.
